# anoctamin-2
KEGG ortholog K19497
Symbol: ANO2, TMEM16B

Pathways:
- Olfactory transduction (map04740)

Functional classification:
- KEGG Orthology (KO) > Brite Hierarchies > Protein families: signaling and cellular processes > Ion channels
- Ion channels > Chloride channels > Chloride channel, calcium-activated (CaCC)

Genes in model organisms:
- Homo sapiens (human): ANO2
- Mus musculus (house mouse): Ano2
- Rattus norvegicus (rat): Ano2
- Danio rerio (zebrafish): ano2a, ano2b

Cross-references:
- GO: 0005229
- TC: 1.A.17.1.3

References:
- Scudieri P et al. The anoctamin family: TMEM16A and TMEM16B as calcium-activated chloride channels. Exp Physiol 97:177-83 (2012) doi:10.1113/expphysiol.2011.058198
- Stohr H et al. TMEM16B, a novel protein with calcium-dependent chloride channel activity, associates with a presynaptic protein complex in photoreceptor terminals. J Neurosci 29:6809-18 (2009) doi:10.1523/JNEUROSCI.5546-08.2009
